Transcription factor: NOS3 (nitric oxide synthase 3)
Species: Homo sapiens
Database: OmniPath curated transcription factor targets

Targets, with the resources that list them (2):
- HEBP1 (heme binding protein 1): KEGG
- NFE2L2 (NFE2 like bZIP transcription factor 2): KEGG
